Pathway: chorismate biosynthesis
Organism: Campylobacter concisus (strain 13826)

Class: Metabolic intermediate biosynthesis

Sub-pathway: chorismate from D-erythrose 4-phosphate and phosphoenolpyruvate
Step 2 of 7: 3-dehydroquinate synthase, gene aroB (Ccon26_08850), UniProt A7ZD95, EC 4.2.3.4
  7-phospho-2-dehydro-3-deoxy-D-arabino-heptonate = 3-dehydroquinate + phosphate [RHEA:21968]
  Cofactors: Co(2+), Zn(2+), NAD(+)
  Location: Cytoplasm
  Function: Catalyzes the conversion of 3-deoxy-D-arabino-heptulosonate 7-phosphate (DAHP) to dehydroquinate (DHQ).
  Evidence for the pathway: by sequence model
Step 6 of 7: 3-phosphoshikimate 1-carboxyvinyltransferase, gene aroA (Ccon26_05440), UniProt A8Z6D5, EC 2.5.1.19
  3-phosphoshikimate + phosphoenolpyruvate => 5-O-(1-carboxyvinyl)-3-phosphoshikimate + phosphate [RHEA:21256]
  Location: Cytoplasm
  Evidence for the pathway: by sequence model
Step 7 of 7: Chorismate synthase, gene aroC (Ccon26_03310), UniProt A8Z6F5, EC 4.2.3.5
  5-O-(1-carboxyvinyl)-3-phosphoshikimate = chorismate + phosphate [RHEA:21020]
  Cofactors: FMNH2
  Evidence for the pathway: by sequence model
